Rhbdf2 (MGI:MGI:2442473)
GO-CAM causal activity model. Organism: Mus musculus.

Annotated activities:
- Rhbdf2 acts causally upstream of or within obsolete regulation of metalloendopeptidase activity [genetic interaction: PMID 29897333]
- Rhbdf2 acts causally upstream of or within protein localization to plasma membrane (input Adam17) [mutant phenotype: PMID 29897333]
- Rhbdf2 has protein binding; input Frmd8 [physical interaction: PMID 29897333]
- Rhbdf2 has protein binding [physical interaction: PMID 29897333]
Other statements:
- Rhbdf2 (located in endoplasmic reticulum) [sequence orthology: PMID 29897333]
- Rhbdf2 (located in plasma membrane) [sequence orthology: PMID 29897333]